SPI1 (Homo sapiens): relations recorded in PhosphoSitePlus

SPI1 has its phosphorylation controlled by GSK3B [PMID 24275569, 33188146].